# Guanylin
KEGG compound C16007

[Properties]
* Sequence: Pro Gly Thr Cys Glu Ile Cys Ala Tyr Ala Ala Cys Thr Gly Cys (Disulfide bridge: 4-12; 7-15)
* Type: Peptide
* Organism: Homo sapiens

[Classification]
* Bioactive peptides > Cardiovascular peptides > Guanylin

[Cross-references]
* PubChem: 47205318
* ChEBI: 80237
* NIKKAJI: J2.799.925E
